MNXR106240: Prostaglandin-b1 exchange

Reaction: prostaglandin B1 [side 1] = prostaglandin B1 [side 2]
Mass and charge balanced. Transport between compartments.

The same reaction in each source database:
- BiGG EX_HC02204_e (Prostaglandin-b1 exchange): Prostaglandin-b1 [model boundary] = Prostaglandin-b1 [extracellular]
- BiGG r2356 (Organic anion transporter 5 Utilized transport): Prostaglandin-b1 [cytosol] = Prostaglandin-b1 [extracellular]
- VMH r2356: prostaglandin-b1 [extracellular] => prostaglandin-b1 [cytosol]
